Reaction: 2 S-adenosyl-L-homocysteine (MNXM1102167) + gramine (MNXM18271) + 2 H(+) (MNXM1) = 2 S-adenosyl-L-methionine (MNXM1363767) + 3-(aminomethyl)indole (MNXM8101)
Mass and charge balanced.

The same reaction in each source database:
- KEGG: 2 S-Adenosyl-L-methionine + 3-(Aminomethyl)indole <=> 2 S-Adenosyl-L-homocysteine + Gramine
- MetaCyc: 2 S-adenosyl-L-methionine + 3-(aminomethyl)indole => gramine + 2 S-adenosyl-L-homocysteine + 2 H+
- Rhea: 3-(aminomethyl)indole + 2 S-adenosyl-L-methionine = gramine + 2 S-adenosyl-L-homocysteine + 2 H(+)
- ModelSEED: 2 S-Adenosyl-L-methionine + 3-aminomethylindole = 2 S-Adenosyl-homocysteine + 2 H+ + Gramine

Names: S-adenosyl-L-methionine:3-(aminomethyl)indole N-methyltransferase (gramine-forming); 3-aminomethylindole N-methyltransferase
EC numbers: 2.1.1.340 (3-aminomethylindole N-methyltransferase)
Source identifiers: KEGG R11697, MetaCyc RXN-18224, Rhea 52264, ModelSEED rxn46537
MetaNetX MNXR121514
